Olfr1166 (MGI:MGI:3031000)
GO-CAM causal activity model. Organism: Mus musculus.

Annotated activities:
- Or5d38 acts causally upstream of or within G protein-coupled receptor signaling pathway [sequence alignment: PMID 14611657]
- Or5d38 acts causally upstream of or within sensory perception of smell [sequence alignment: PMID 14611657]
- Or5d38 has olfactory receptor activity [sequence alignment: PMID 14611657]
Other statements:
- Or5d38 (located in membrane) [sequence alignment: PMID 14611657]